GW 7845
Mus musculus, Comparative Toxicogenomics Database, MeSH C401311

GW 7845 results in increased activity of protein:
- Camk2b, Camk2d, Camk2g, Casp3 (PMID 20810541)
- Casp6 (PMID 17400580)

GW 7845 results in increased expression of mRNA:
- Adipoq, Fabp4, Lpl (PMID 20519739)
- Retsat (PMID 19139408)

GW 7845 results in increased cleavage of protein:
- Bid (PMID 17400580)

GW 7845 affects the localization of protein:
- Cycs (PMID 17400580)

Interactions in context:
- PPARG protein promotes the reaction [GW 7845 results in increased expression of ADIPOQ mRNA] (PMID 20519739)
- APAF1 protein affects the susceptibility to GW 7845 (PMID 17400580)
- BAX protein affects the susceptibility to GW 7845 (PMID 17400580)
- benzoylcarbonyl-aspartyl-glutamyl-valyl-aspartyl-fluoromethyl ketone inhibits the reaction [GW 7845 results in increased cleavage of BID protein] (PMID 17400580)
- benzoylcarbonyl-valyl-aspartyl-valyl-alanyl-aspartyl-fluoromethyl ketone inhibits the reaction [GW 7845 results in increased cleavage of BID protein] (PMID 17400580)
- isoleucyl-glutamyl-threonyl-aspartic acid fluoromethyl ketone inhibits the reaction [GW 7845 results in increased cleavage of BID protein] (PMID 17400580)
- GW 7845 results in increased activity of and results in increased cleavage of CASP2 protein (PMID 17400580)
- 1,2-bis(2-aminophenoxy)ethane-N,N,N',N'-tetraacetic acid inhibits the reaction [GW 7845 results in increased activity of CASP3 protein] (PMID 20810541)
- GW 7845 results in increased activity of and results in increased cleavage of CASP3 protein (PMID 17400580)
- KN 93 inhibits the reaction [GW 7845 results in increased activity of CASP3 protein] (PMID 20810541)
- benzoylcarbonyl-aspartyl-glutamyl-valyl-aspartyl-fluoromethyl ketone inhibits the reaction [GW 7845 results in increased activity of and results in increased cleavage of CASP8 protein] (PMID 17400580)
- GW 7845 results in increased activity of and results in increased cleavage of CASP8 protein (PMID 17400580)
- GW 7845 results in increased activity of and results in increased cleavage of CASP9 protein (PMID 17400580)
- 1,2-bis(2-aminophenoxy)ethane-N,N,N',N'-tetraacetic acid inhibits the reaction [GW 7845 affects the localization of CYCS protein] (PMID 20810541)
- KN 93 inhibits the reaction [GW 7845 affects the localization of CYCS protein] (PMID 20810541)
